Pathway figure: Antiviral Responses in Cancer: Boosting Antitumor Immunity Through Activation of Interferon Pathway in the Tumor Microenvironment
Paper: Antiviral Responses in Cancer: Boosting Antitumor Immunity Through Activation of Interferon Pathway in the Tumor Microenvironment. Glauco Akelinghton Freire Vitiello, et al. Front Immunol. 2021;12:782852. PMC8674309, F3
Candidate Homo sapiens genes, from OCR of the figure and alias matching: TLR3, CGAS, CD80, CD86, IRF3, STAT1, STAT2
Candidate Mus musculus genes, from OCR of the figure and alias matching: Tlr3, Cgas, Cd80, Cd86, Irf3, Stat1, Stat2

Caption: DNA-damaging agents trigger IFN-I/III responses through activation of cGAS/STING and TLR3 pathways. DNA-damaging agents cause DNA leakage into cytoplasm as well as induce dsRNA formation, leading to the activation of cGAS and TLR3. Also, blebs from dying cell containing DNA and dsRNA are captured by dendritic cells and also sensitizes cGAS and TLR3 in these cells. These pathways culminate in IFN-I/III production by both cells, leading to efficient dendritic cell activation and T cell priming, thus enhancing anti-tumor responses. This process mediates the response to genotoxic therapies and found the base for their use as adjuvants for ICB therapies. Created with BioRender.com.
